Organism: Pseudomonas putida (strain ATCC 47054 / DSM 6125 / CFBP 8728 / NCIMB 11950 / KT2440)

Member: Ureidoglycolate lyase, gene allA (PP_4288), UniProt P59285, EC 4.3.2.3
  (S)-ureidoglycolate = urea + glyoxylate [RHEA:11304]
  Cofactors: Ni(2+)
  Evidence for the pathway: by sequence model

Pathway: (S)-allantoin degradation (nitrogen metabolism) in Pseudomonas putida (strain ATCC 47054 / DSM 6125 / CFBP 8728 / NCIMB 11950 / KT2440).
